Cyp26c1 (MGI:MGI:2679699)
GO-CAM causal activity model. Organism: Mus musculus.

Annotated activities:
- Cyp26c1 acts causally upstream of or within central nervous system development [PMID 17067568]
- Cyp26c1 acts causally upstream of or within anterior/posterior pattern specification [PMID 17067568]
- Cyp26c1 acts causally upstream of or within neural crest cell development [PMID 17067568]
- Cyp26c1 acts causally upstream of or within organelle fusion [PMID 17067568]